WP5178 (SBML model, repository BiGCAT-UM/imd-pathway-curation)
Converted automatically from a diagram. The converter did not recognize some arrows, so a reaction below may stand for an inhibition or another kind of link.

Fructose is converted into fructose-1-phosphate, this reaction is facilitated by fructokinase (also called ketohexokinase)(encoded by KHK). Connected to this reaction is the metabolic disease "essential fructosuria" which causes a deficiency in fructokinase. After this fructose-1-phosphate is converted into glyceraldehyde and dihydroxyacetone-phosphate, this is facilitated by aldolase B (encoded by ALDOB). connected to this reaction is the metabolic disease "hereditary fructose intolerance", which is the result of the absence of aldolase B. The glyceraldehyde produced from this reaction will be converted into D-glycerate through the activity of Aldehyde dehydrogenase 1 family, member A1 or ALDH1A1 (encoded by the ALDH1A1 gene). The D-glycerate will be converted (according to the book) into 2-Phosphoglyceric acid through the activity of Glycerate kinase (encoded by GLYCTK), connected to this reaction is the metabolic disease "glycerate kinase deficiency" which results in the accumulation of D-glycerate. The resulting 2-phosphoglyceric acid then goes through a series of reactions resulting in pyruvate.
Another entry into this pathway is through the conversion of glucose-6-phosphate into fructose-6-phosphate through glucose-6-phosphate isomerase (encoded by GPI). The fructose-6-phosphate can be converted into fructose-1,6-biphosphate through phosphofructokinase (encoded by PFKL). Fructose-1,6-biphosphate can be converted into fructose-6-phosphate by fructose-1,6-biphosphatase, connected to this reaction is the metabolic disease "Fructose-1,6-biphosphatase deficiency". When going further, the fructose-1,6-biphosphate is converted into dihydroxyacetone-phosphate and glyceraldehyde-3-phosphate through the activity of aldolase B, this reaction is also affected by hereditary fructose intolerance. The glyceraldehyde-3-phosphate is then eventually turned into pyruvate through a series of reactions. The dihydroxyacetone-phosphate resulting from the aldolase B involved reactions can be converted into glyceraldehyde-3-phosphate through the activity of triose-phosphate isomerase (encoded by TPI1). This pathway is based on the fructose metabolism pathway (Chapter 18, Figure 18.5) in the book Physicians Guide to the Diagnosis, Treatment, and Follow-Up of Inherited Metabolic Diseases (ed. 4) by Nenad Blau, Marinus Duran, K Michael Gibson, Carlo Dionisi.(ISBN 3642403360 (978-3642403361))
[ARROW:id87617ee3] Curved connections are not supported. [ARROW:idbbd3b96c] Curved connections are not supported. [CONVERSION:idac4df07f] Curved connections are not supported. [CATALYSIS:id1c1eeaa8] Invalid interaction type. [ARROW:id2f195c35] Invalid interaction type "ARROW" as an output from reaction. [ARROW:c4cc3] Invalid interaction type as an input to reaction. [ARROW:ide80a8887] Invalid interaction type "ARROW" as an output from reaction. [ARROW:id54f2a280] Invalid interaction type "ARROW" as an output from reaction. [ARROW:acd50] Invalid interaction type "ARROW" as an output from reaction. [ARROW:f068b] Invalid interaction type as an input to reaction. [ARROW:bfb7f] Invalid interaction type "ARROW" as an output from reaction. [ARROW:id44764f9a] Invalid interaction type "ARROW" as an output from reaction. [ARROW:ad099] Invalid interaction type as an input to reaction. [ARROW:cc91e] Invalid interaction type as an input to reaction. [ARROW:idae92a5ad] Invalid interaction type "ARROW" as an output from reaction. [ARROW:c4b66] Invalid interaction type "ARROW" as an output from reaction. [ARROW:e3fb7] Invalid interaction type as an input to reaction. [ARROW:cae9e] Invalid interaction type "ARROW" as an output from reaction. [ARROW:id9833c630] Invalid interaction type "ARROW" as an output from reaction. [ARROW:idc27c3689] Invalid interaction type "ARROW" as an output from reaction. [BioPax:a4f] No pubmed identifier defined for publication: title: Physician's Guide to the Diagnosis, Treatment, and Follow-Up of Inherited Metabolic Diseases, Chapter 18 [Label:ffa6b] Label cannot be part of reaction. Tranforming to Unknown [Label:bd5eb] Label cannot be part of reaction. Tranforming to Unknown [Label:b592e] Label cannot be part of reaction. Tranforming to Unknown [Label:b1b23] Label cannot be part of reaction. Tranforming to Unknown [Label:c3189] Label cannot be part of reaction. Tranforming to Unknown [Label:ef2de] Label cannot be part of reaction. Tranforming to Unknown [Label:f7775] Label cannot be part of reaction. Tranforming to Unknown [Label:b8b74] Label cannot be part of reaction. Tranforming to Unknown [Label:a09d4] Label cannot be part of reaction. Tranforming to Unknown [Label:f708f] Label cannot be part of reaction. Tranforming to Unknown [Label:d7103] Label cannot be part of reaction. Tranforming to Unknown [Label:e55be] Label cannot be part of reaction. Tranforming to Unknown [Label:a7fac] Label cannot be part of reaction. Tranforming to Unknown [Label:b262a] Label cannot be part of reaction. Tranforming to Unknown [Label:db4d3] Label cannot be part of reaction. Tranforming to Unknown [Label:b9270] Label cannot be part of reaction. Tranforming to Unknown [Label:b7faa] Label cannot be part of reaction. Tranforming to Unknown [Label:b83c3] Label cannot be part of reaction. Tranforming to Unknown [Label:a6339] Label cannot be part of reaction. Tranforming to Unknown [Label:aaf8e] Label cannot be part of reaction. Tranforming to Unknown [Label:f3427] Label cannot be part of reaction. Tranforming to Unknown [Label:e6b46] Label cannot be part of reaction. Tranforming to Unknown [Label:a96b3] Label cannot be part of reaction. Tranforming to Unknown [BiopaxReference:dcf] Publication type is not supported. [UnknownPositiveInfluenceReaction:id7072e443] Reacion was marked as reversible but it cannot be reversible [UnknownPositiveInfluenceReaction:id1dc71238] Reaction should contain only one reactant and one product. [UnknownPositiveInfluenceReaction:a7d66] Reaction should contain only one reactant and one product. [UnknownPositiveInfluenceReaction:id3a7d5881] Reaction should contain only one reactant and one product. [UnknownPositiveInfluenceReaction:id131d5722] Reaction should contain only one reactant and one product. [BiopaxReference:a4f] Publication is invalid.

Compartments: comp_0 (size 1); In erythrocytes and saliva (size 1); default (size 1)

Species
- G6PC [comp_0]: symbol species_0; initial 0; Ensembl ENSG00000131482
- Fructose [default]: symbol species_1; initial 0; CHEBI:28645
- GLYCTK [In erythrocytes and saliva]: symbol species_2; initial 0; Ensembl ENSG00000168237
- Glc-1-P [In erythrocytes and saliva]: symbol species_3; initial 0; CHEBI:16077
- species_4 [In erythrocytes and saliva]: initial 0
- Glycogen [default]: symbol species_5; initial 0; CHEBI:28087
- NEDVIBA [In erythrocytes and saliva]: symbol species_6; initial 0; OMIM:618547. Mutation results in global developmental delay, variable visual defects and variable structural brain abnormalities.
- Glycerate kinase
deficiency [In erythrocytes and saliva]: symbol species_7; initial 0; OMIM:220120
- HMSNR [In erythrocytes and saliva]: symbol species_8; initial 0; OMIM:605285. Peripheral neuropathy characterized by onset of distal lower limb weakness and muscle atrophy resulting in walking difficulties.
- TPI1 [In erythrocytes and saliva]: symbol species_9; initial 0; Ensembl ENSG00000111669
- Sorbitol [default]: symbol species_10; initial 0; CHEBI:30911
- Catalysis [default]: symbol species_11; initial 0
- HK1 [In erythrocytes and saliva]: symbol species_12; initial 0; Ensembl ENSG00000156515
- FBP1 [In erythrocytes and saliva]: symbol species_13; initial 0; Ensembl ENSG00000165140
- Phosphoglucomutase 1
deficiency [In erythrocytes and saliva]: symbol species_14; initial 0; OMIM:614921
- Intestinal glucose-galactose
malabsorption [default]: symbol species_15; initial 0; OMIM:606824
- Fructose [In erythrocytes and saliva]: symbol species_16; initial 0; CHEBI:28645
- SORD [In erythrocytes and saliva]: symbol species_17; initial 0; Ensembl ENSG00000140263
- Retinitis pigmentosa 79 [In erythrocytes and saliva]: symbol species_18; initial 0; OMIM:617460. Mutation results in night blindness, patchy vision, potential loss of central vision, and a slow rate of vision loss,
- alternative conversion or conversion
in alternative entry [default]: symbol species_19; initial 0
- connection to
disease [default]: symbol species_20; initial 0
- Hexokinase deficiency [In erythrocytes and saliva]: symbol species_21; initial 0; OMIM:235700. Mutation results in nonspherocytic hemolytic anemia. The deficiency is only detected in erythrocytes.
- Fructose-1,6-biphosphatase
deficiency [In erythrocytes and saliva]: symbol species_22; initial 0; OMIM:229700
- Glc-6-P [In erythrocytes and saliva]: symbol species_23; initial 0; CHEBI:58225
- Sorbitol [In erythrocytes and saliva]: symbol species_24; initial 0; CHEBI:30911
- Glyceraldehyde-3-P [In erythrocytes and saliva]: symbol species_25; initial 0; CHEBI:29052
- SLC2A2 [In erythrocytes and saliva]: symbol species_26; initial 0; Ensembl ENSG00000163581
- Glucose-6-phosphatase
deficiency [comp_0]: symbol species_27; initial 0; OMIM:614921
- PFKL [In erythrocytes and saliva]: symbol species_28; initial 0; Ensembl ENSG00000141959
- GPI [comp_0]: symbol species_29; initial 0; Ensembl ENSG00000105220
- Triosephosphate isomerase
deficiency [In erythrocytes and saliva]: symbol species_30; initial 0; OMIM:615512. Characterized by congenital hemolytic anemia, and progressive neuromuscular dysfunction. Additional signs can be dystonic posturing and/or spasticity.
- Glucose [In erythrocytes and saliva]: symbol species_31; initial 0; CHEBI:17234
- Aldolase B
deficiency [In erythrocytes and saliva]: symbol species_32; initial 0; OMIM:229600
- Frc-1,6-P2 [In erythrocytes and saliva]: symbol species_33; initial 0; CHEBI:32966
- Frc-6-P [In erythrocytes and saliva]: symbol species_34; initial 0; CHEBI:57634
- Glucose [default]: symbol species_35; initial 0; CHEBI:17234
- Glc [comp_0]: symbol species_36; initial 0; CHEBI:17234
- Sucrose [default]: symbol species_37; initial 0; CHEBI:17992
- Frc-1-P [In erythrocytes and saliva]: symbol species_38; initial 0; CHEBI:138881
- pyruvate [In erythrocytes and saliva]: symbol species_39; initial 0; CHEBI:15361
- KHK [In erythrocytes and saliva]: symbol species_40; initial 0; Ensembl ENSG00000138030
- ALDOB [In erythrocytes and saliva]: symbol species_41; initial 0; Ensembl ENSG00000136872
- Glc [default]: symbol species_42; initial 0; CHEBI:17234
- Ketohexokinase
deficiency [In erythrocytes and saliva]: symbol species_43; initial 0; OMIM:229800
- Sorbitol dehydrogenase deficiency
with peripheral neuropathy [In erythrocytes and saliva]: symbol species_44; initial 0; OMIM:618912. Mutation results onset of distal muscle weakness, eventually resulting in difficulty walking. other symptoms include distal sensory impairment, upper limb tremor, and scoliosis.
- D-glycerate [In erythrocytes and saliva]: symbol species_45; initial 0; CHEBI:16659
- ALDH1A1 [In erythrocytes and saliva]: symbol species_46; initial 0; Ensembl ENSG00000165092
- Fanconi-Bickel syndrome [default]: symbol species_47; initial 0; OMIM:227810
- Dihydroxyacetone-P [In erythrocytes and saliva]: symbol species_48; initial 0; CHEBI:16108
- Glycolosis and 
gluconeogenesis [In erythrocytes and saliva]: symbol species_49; initial 0
- Glyceraldehyde [In erythrocytes and saliva]: symbol species_50; initial 0; CHEBI:17378
- Glc 6-P [comp_0]: symbol species_51; initial 0; CHEBI:4170
- Glucose phosphate isomerase
deficiency [In erythrocytes and saliva]: symbol species_52; initial 0; OMIM:613470. Mutation results in nonspherocytic hemolytic anemia. Resulted in a deficiency of erythrocyte and granulocyte enzyme activity.
- PGM1 [In erythrocytes and saliva]: symbol species_53; initial 0; Ensembl ENSG00000079739
- conversion [default]: symbol species_54; initial 0
- SLC5A1 [default]: symbol species_55; initial 0; Ensembl ENSG00000100170
- 2-P-Glycerate [In erythrocytes and saliva]: symbol species_56; initial 0; CHEBI:17835

Reactions
1. idf6ab9f7b (biochemical reaction): Fructose [In erythrocytes and saliva] => Frc-1-P [In erythrocytes and saliva] + Ketohexokinase
deficiency [In erythrocytes and saliva]
   catalyst: KHK [In erythrocytes and saliva]
   rhea 18145
2. idcc243c76 (biochemical reaction): Frc-1-P [In erythrocytes and saliva] => Glyceraldehyde [In erythrocytes and saliva] + Dihydroxyacetone-P [In erythrocytes and saliva] + Aldolase B
deficiency [In erythrocytes and saliva]
   catalyst: ALDOB [In erythrocytes and saliva]
   rhea 30851
3. id1c1eeaa8: species_4 [In erythrocytes and saliva] => Catalysis [default]
4. idffaf00f0 (biochemical reaction): D-glycerate [In erythrocytes and saliva] => 2-P-Glycerate [In erythrocytes and saliva] + Glycerate kinase
deficiency [In erythrocytes and saliva]
   catalyst: GLYCTK [In erythrocytes and saliva]
   rhea 27378
   this is the reaction as it is in the referred book. This reaction should not be possible in humans according to databases. However, it is possible in E.coli K12 bacteria which are part of the human intestinal flora. Type your comment here
5. id87617ee3 (biochemical reaction): Glycolosis and 
gluconeogenesis [In erythrocytes and saliva] => pyruvate [In erythrocytes and saliva]
6. id5abdedad (biochemical reaction): Frc-1,6-P2 [In erythrocytes and saliva] => Frc-6-P [In erythrocytes and saliva] + Fructose-1,6-biphosphatase
deficiency [In erythrocytes and saliva]
   catalyst: FBP1 [In erythrocytes and saliva]
   rhea 11064
7. idfaf3d965 (biochemical reaction): 2-P-Glycerate [In erythrocytes and saliva] => pyruvate [In erythrocytes and saliva]
8. id96fafa42 (biochemical reaction): Sucrose [default] => Fructose [default] + Glucose [default]
   rhea 33796
9. id4ba3a08f (biochemical reaction): Sorbitol [In erythrocytes and saliva] => Fructose [In erythrocytes and saliva]
   modifier: Sorbitol dehydrogenase deficiency
with peripheral neuropathy [In erythrocytes and saliva]
   catalyst: SORD [In erythrocytes and saliva]
   Reactome R-HSA-5652195.5
10. id20c278e1 (biochemical reaction): Sorbitol [default] => Sorbitol [In erythrocytes and saliva]
11. id131d5722: Glucose [default] => Glucose [In erythrocytes and saliva] + Fanconi-Bickel syndrome [default] + Intestinal glucose-galactose
malabsorption [default]
   catalysts: SLC2A2 [In erythrocytes and saliva], SLC5A1 [default]
12. idf6e74140 (catalysis): Glc-6-P [In erythrocytes and saliva] => Glc 6-P [comp_0]
13. id1dc71238: Glc-1-P [In erythrocytes and saliva] => Glc-6-P [In erythrocytes and saliva] + Phosphoglucomutase 1
deficiency [In erythrocytes and saliva]
   catalyst: PGM1 [In erythrocytes and saliva]
   rhea 23536
14. id92a3d684 (biochemical reaction): Fructose [default] => Fructose [In erythrocytes and saliva]
15. ida5c81494 (biochemical reaction): Frc-1,6-P2 [In erythrocytes and saliva] => Dihydroxyacetone-P [In erythrocytes and saliva] + Aldolase B
deficiency [In erythrocytes and saliva] + Glyceraldehyde-3-P [In erythrocytes and saliva]
   catalyst: ALDOB [In erythrocytes and saliva]
   rhea 14729
16. id7072e443 (catalysis): Glc-1-P [In erythrocytes and saliva] => Glycogen [default]
17. idbf2ba389 (catalysis): Glucose [In erythrocytes and saliva] => Glc-1-P [In erythrocytes and saliva]
18. id3a7d5881: Fructose [In erythrocytes and saliva] => Frc-6-P [In erythrocytes and saliva]
   modifiers: NEDVIBA [In erythrocytes and saliva], Retinitis pigmentosa 79 [In erythrocytes and saliva], HMSNR [In erythrocytes and saliva], Hexokinase deficiency [In erythrocytes and saliva]
   catalyst: HK1 [In erythrocytes and saliva]
   rhea 16125
19. id4d2081f8 (biochemical reaction): Dihydroxyacetone-P [In erythrocytes and saliva] <=> Glyceraldehyde-3-P [In erythrocytes and saliva] + Triosephosphate isomerase
deficiency [In erythrocytes and saliva]
   catalyst: TPI1 [In erythrocytes and saliva]
   rhea 18585
20. idb199c6df (catalysis): Glc [comp_0] => Glc [default]
21. idf836f01b (biochemical reaction): Frc-6-P [In erythrocytes and saliva] <=> Glc-6-P [In erythrocytes and saliva] + Glucose phosphate isomerase
deficiency [In erythrocytes and saliva]
   catalyst: GPI [comp_0]
   rhea 11816
22. idac4df07f (biochemical reaction): Glyceraldehyde [In erythrocytes and saliva] => D-glycerate [In erythrocytes and saliva]
   catalyst: ALDH1A1 [In erythrocytes and saliva]
   rhea 30783
23. id1c2fdf5d (catalysis): species_4 [In erythrocytes and saliva] => alternative conversion or conversion
in alternative entry [default]
24. idbbd3b96c (biochemical reaction): Glyceraldehyde-3-P [In erythrocytes and saliva] => Glycolosis and 
gluconeogenesis [In erythrocytes and saliva]
25. a1e2d (catalysis): species_4 [In erythrocytes and saliva] => connection to
disease [default]
26. idafc10ffd (biochemical reaction): species_4 [In erythrocytes and saliva] => conversion [default]
27. a7d66: Glc 6-P [comp_0] => Glc [comp_0] + Glucose-6-phosphatase
deficiency [comp_0]
   catalyst: G6PC [comp_0]
   rhea 16689
28. id786f82e3 (biochemical reaction): Frc-6-P [In erythrocytes and saliva] => Frc-1,6-P2 [In erythrocytes and saliva]
   catalyst: PFKL [In erythrocytes and saliva]
   rhea 16109